Caption: Pin1 catalyzes cis to trans conformational change of APP phosphorylated at T668-P and Tau phosphorylated at T231-P. In the presence of functional Pin1 (A) isomerization of pT668-P and pT231-P is shifted towards the trans conformation, which promotes non-amyloidogenic cleavage of APP and dephosphorylation of Tau. In Alzheimer’s disease (B), downregulation, oxidation or mutation of Pin1 reduces the isomerization rate that may, in the case of APP, promote the amyloidogenic pathway and increase Aβ production. In the case of Tau, reduced isomerization rate may promote aggregation of hyperphosphorylated Tau, inducing formation of NFTs and pathological re-entry into cell cycle.
Paper: Pin1 in Alzheimer’s disease: multiple substrates, one regulatory mechanism?. Martin Balastik, et al. Biochim Biophys Acta. ;1772(4):422-429. PMC1868500, F1
Pathway figure: Pin1 catalyzes cis to trans conformational change of APP phosphorylated at T668-P and Tau phosphorylated at T231-P
